lipopolysaccharide, E coli O55-B5 (part 1 of 2)
Rattus norvegicus, Comparative Toxicogenomics Database, MeSH C482199

Lipopolysaccharide, E coli O55-B5 results in increased expression of mRNA:
- Aldh2, Anxa4, Bcar1, Ccl20, Ccl3, Chrnd, Clu, Creb1, Cxcl10, Faslg, Fosl1, Gnb2, Hmgcs2, Id1, Id3, Il1b, Irf1, Junb, Lif, LIX, Nfkb1, Nfkbia, Nr2c2, Ntsr2, Pdgfb, Rab12, Stat3, Timp1, Timp3, Tnf, Vcam1 (PMID 11578593)
- Ccl2, Cxcl1, Cxcl2, Hmox1, Hsp90aa1, Hspa1a, Hspa8, Ifng, Il10, Il6, Lcn2, Ptgs2, Serpine1, Sod2, Txn1 (PMID 23939143)
- Dnajb1, Gadd45a, Ifrd1, Ppp1r15a (PMID 18346771)
- Amh, Kiss1 (PMID 28870491)
- Cldn4 (PMID 33774062)
- Fpr2 (PMID 21765620)
- Hsf1 (PMID 21540803)
- Nos2 (PMID 11746204)
- Nucb2 (PMID 21782869)

Lipopolysaccharide, E coli O55-B5 results in increased expression of protein:
- Atp5f1a, C3, Calr, Clu, Crp, Decr1, Ehhadh, Ephx1, Fgb, Fgg, Gc, Gpd1, Gpx1, Gsta5, Hspa5, Ldha, P4hb, Pon1, Serpina3n, Sod2, Txnrd1 (PMID 25772430)
- Cxcl1, Hmgb1, Ifng, Il10, Lcn2 (PMID 23939143)
- Bax, Casp3, Casp9, Nox4 (PMID 31005592)
- Ager, Gfap, S100b (PMID 38006911)
- Ccl2, Cxcl2, Il1a (PMID 29311626)
- Gpt, P2rx7, Rela (PMID 37365769)
- Hmox1, Hmox2, Nos2 (PMID 12114211)
- Cd14, Irak1 (PMID 20035708)
- Il1b, Il6 (PMID 15971681)
- Slc6a3, Snca (PMID 23567316)
- Cldn4 (PMID 33774062)
- Hsf1 (PMID 21540803)
- Kiss1 (PMID 28870491)
- Nucb2 (PMID 21782869)
- Ptgs2 (PMID 21765620)
- Tnf (PMID 10090849)

Lipopolysaccharide, E coli O55-B5 results in decreased expression of mRNA:
- Akr1a1, Anxa5, Cpe, Csf1r, Cyct, Cyp4f6, Fabp7, Igf1, Igfbp1, Igfbp3, Igfbp5, Mapk1, Plcd1, Clu, Sod1, Syt11 (PMID 11578593)
- Cyp2b2, Decr2, Dpys, Ech1, Gjb1, Gnmt, Gstm2, Hal, Mbl1, Sult1b1, Ttpa, Upb1 (PMID 18346771)
- Abcc3, Cat, Cyp2c11, Cyp2c6, Cyp2c7, Ephx2, Gsr (PMID 23939143)
- Adora2b, Cftr, Cldn18 (PMID 33774062)
- Bmp15, Fshr, Gdf9 (PMID 28870491)
- Fgf10, Fgf9, Fgfr2 (PMID 19524256)
- Abcc2 (PMID 11170838)
- Rgs2 (PMID 38777097)

Lipopolysaccharide, E coli O55-B5 results in decreased expression of protein:
- Adora2b, Cftr, Cldn18, Il10 (PMID 33774062)
- Nfe2l2, Pparg (PMID 30529211)
- Abcc2 (PMID 11170838)
- Bcl2 (PMID 36502962)
- Hspa1a (PMID 15723751)
- Slc16a3 (PMID 38006911)
- Sod2 (PMID 31005592)

Lipopolysaccharide, E coli O55-B5 affects the expression of mRNA:
- Arf5, Arf6, Cxcl2, Neo1, Scg2 (PMID 11578593)

Lipopolysaccharide, E coli O55-B5 results in increased secretion of protein:
- Il1b, Il6, Tnf (PMID 16539667)

Lipopolysaccharide, E coli O55-B5 results in increased activity of protein:
- Cat (PMID 18754105)
- Mpo (PMID 16215386)

Lipopolysaccharide, E coli O55-B5 results in increased phosphorylation of protein:
- Nfkbia, Rela (PMID 31005592)

Interactions in context:
- lipopolysaccharide, E coli O55-B5 inhibits the reaction [2-Acetylaminofluorene results in increased expression of ABCB1A mRNA] (PMID 11170838)
- lipopolysaccharide, E coli O55-B5 inhibits the reaction [2-Acetylaminofluorene results in increased expression of ABCB1B mRNA] (PMID 11170838)
- [Sulindac co-treated with lipopolysaccharide, E coli O55-B5] affects the expression of ACAD9 mRNA (PMID 20371263)
- [Sulindac co-treated with lipopolysaccharide, E coli O55-B5] affects the expression of ACSL1 mRNA (PMID 20371263)
- [Sulindac co-treated with lipopolysaccharide, E coli O55-B5] affects the expression of ADHFE1 mRNA (PMID 20371263)
- [Sulindac co-treated with lipopolysaccharide, E coli O55-B5] affects the expression of ADIPOR2 mRNA (PMID 20371263)
- Simvastatin inhibits the reaction [lipopolysaccharide, E coli O55-B5 results in decreased expression of ADORA2B mRNA] (PMID 33774062)
- Simvastatin inhibits the reaction [lipopolysaccharide, E coli O55-B5 results in decreased expression of ADORA2B protein] (PMID 33774062)
- [Diclofenac co-treated with lipopolysaccharide, E coli O55-B5] results in increased expression of AHSG protein (PMID 25772430)
- [Sulindac co-treated with lipopolysaccharide, E coli O55-B5] affects the expression of AKT1 mRNA (PMID 20371263)
- [Sulindac co-treated with lipopolysaccharide, E coli O55-B5] affects the expression of ALDH1A1 mRNA (PMID 20371263)
- [Sulindac co-treated with lipopolysaccharide, E coli O55-B5] affects the expression of ALDH1L1 mRNA (PMID 20371263)
- pyrrolidine dithiocarbamic acid inhibits the reaction [lipopolysaccharide, E coli O55-B5 results in increased expression of ALDH2 mRNA] (PMID 11578593)
- [Sulindac co-treated with lipopolysaccharide, E coli O55-B5] affects the expression of ALDH6A1 mRNA (PMID 20371263)
- [Diclofenac co-treated with lipopolysaccharide, E coli O55-B5] results in increased expression of APCS protein (PMID 25772430)
- [Diclofenac co-treated with lipopolysaccharide, E coli O55-B5] results in increased expression of ATP5F1A protein (PMID 25772430)
- [Diclofenac co-treated with lipopolysaccharide, E coli O55-B5] results in increased expression of ATP5F1B protein (PMID 25772430)
- [Diclofenac co-treated with lipopolysaccharide, E coli O55-B5] results in increased expression of ATP5PF protein (PMID 25772430)
- [Sulindac co-treated with lipopolysaccharide, E coli O55-B5] affects the expression of AUH mRNA (PMID 20371263)
- jujuboside A inhibits the reaction [lipopolysaccharide, E coli O55-B5 results in increased expression of BAX protein] (PMID 36502962)
- leonurine inhibits the reaction [lipopolysaccharide, E coli O55-B5 results in increased expression of BAX protein] (PMID 31005592)
- 3-(5-(2,3-dichlorophenyl)-1H-tetrazol-1-yl)methylpyridine inhibits the reaction [lipopolysaccharide, E coli O55-B5 results in decreased expression of BCL2 protein] (PMID 37365769)
- astaxanthine inhibits the reaction [lipopolysaccharide, E coli O55-B5 results in decreased expression of BCL2 protein] (PMID 39873358)
- jujuboside A inhibits the reaction [lipopolysaccharide, E coli O55-B5 results in decreased expression of BCL2 protein] (PMID 36502962)
- [lipopolysaccharide, E coli O55-B5 co-treated with Dimethyl Sulfoxide] results in decreased expression of BCL2 protein (PMID 37365769)
- astaxanthine inhibits the reaction [lipopolysaccharide, E coli O55-B5 results in increased expression of CASP3 protein] (PMID 39873358)
- leonurine inhibits the reaction [lipopolysaccharide, E coli O55-B5 results in increased expression of CASP3 protein] (PMID 31005592)
- [lipopolysaccharide, E coli O55-B5 co-treated with Dimethyl Sulfoxide co-treated with 3-(5-(2,3-dichlorophenyl)-1H-tetrazol-1-yl)methylpyridine] results in increased expression of CASP3 protein (PMID 37365769)
- [lipopolysaccharide, E coli O55-B5 co-treated with Dimethyl Sulfoxide] results in increased expression of CASP3 protein (PMID 37365769)
- leonurine inhibits the reaction [lipopolysaccharide, E coli O55-B5 results in increased expression of CASP9 protein] (PMID 31005592)
- Resveratrol inhibits the reaction [lipopolysaccharide, E coli O55-B5 results in increased activity of CAT protein] (PMID 18754105)
- Diclofenac promotes the reaction [lipopolysaccharide, E coli O55-B5 results in increased expression of CCL2 mRNA] (PMID 23939143)
- pyrrolidine dithiocarbamic acid inhibits the reaction [lipopolysaccharide, E coli O55-B5 results in increased expression of CCL20 mRNA] (PMID 11578593)
- Diclofenac promotes the reaction [lipopolysaccharide, E coli O55-B5 results in increased expression of CCL3 mRNA] (PMID 23939143)
- Resveratrol inhibits the reaction [lipopolysaccharide, E coli O55-B5 results in increased expression of CD14 protein] (PMID 20035708)
- [Sulindac co-treated with lipopolysaccharide, E coli O55-B5] affects the expression of CDK4 mRNA (PMID 20371263)
- Simvastatin inhibits the reaction [lipopolysaccharide, E coli O55-B5 results in decreased expression of CFTR mRNA] (PMID 33774062)
- Simvastatin inhibits the reaction [lipopolysaccharide, E coli O55-B5 results in decreased expression of CFTR protein] (PMID 33774062)
- lipopolysaccharide, E coli O55-B5 results in increased expression of and results in increased phosphorylation of CHUK protein (PMID 21461608)
- Simvastatin inhibits the reaction [lipopolysaccharide, E coli O55-B5 results in decreased expression of CLDN18 mRNA] (PMID 33774062)
- Simvastatin inhibits the reaction [lipopolysaccharide, E coli O55-B5 results in decreased expression of CLDN18 protein] (PMID 33774062)
- Simvastatin inhibits the reaction [lipopolysaccharide, E coli O55-B5 results in increased expression of CLDN4 mRNA] (PMID 33774062)
- Simvastatin inhibits the reaction [lipopolysaccharide, E coli O55-B5 results in increased expression of CLDN4 protein] (PMID 33774062)
- [Diclofenac co-treated with lipopolysaccharide, E coli O55-B5] results in increased expression of CLU protein (PMID 25772430)
- [Diclofenac co-treated with lipopolysaccharide, E coli O55-B5] results in increased expression of CRP protein (PMID 25772430)
- Diclofenac inhibits the reaction [lipopolysaccharide, E coli O55-B5 results in increased expression of CRP protein] (PMID 25772430)
- lipopolysaccharide, E coli O55-B5 inhibits the reaction [Diclofenac results in decreased expression of CRP protein] (PMID 25772430)
- Diclofenac promotes the reaction [lipopolysaccharide, E coli O55-B5 results in increased expression of CXCL1 mRNA] (PMID 23939143)
- Diclofenac promotes the reaction [lipopolysaccharide, E coli O55-B5 results in increased expression of CXCL1 protein] (PMID 23939143)
- Diclofenac promotes the reaction [lipopolysaccharide, E coli O55-B5 results in increased expression of CXCL2 mRNA] (PMID 23939143)
- [Sulindac co-treated with lipopolysaccharide, E coli O55-B5] affects the expression of CYP2D4 mRNA (PMID 20371263)
- [Sulindac co-treated with lipopolysaccharide, E coli O55-B5] affects the expression of CYP2J4 mRNA (PMID 20371263)
- [Sulindac co-treated with lipopolysaccharide, E coli O55-B5] affects the expression of CYP4B1 mRNA (PMID 20371263)
- [Sulindac co-treated with lipopolysaccharide, E coli O55-B5] affects the expression of CYP8B1 mRNA (PMID 20371263)
- [Sulindac co-treated with lipopolysaccharide, E coli O55-B5] affects the expression of ECI2 mRNA (PMID 20371263)
- [Diclofenac co-treated with lipopolysaccharide, E coli O55-B5] results in increased expression of FGB protein (PMID 25772430)
- [Diclofenac co-treated with lipopolysaccharide, E coli O55-B5] results in increased expression of FGG protein (PMID 25772430)
- Diclofenac promotes the reaction [lipopolysaccharide, E coli O55-B5 results in increased expression of FGG protein] (PMID 25772430)
- lipopolysaccharide, E coli O55-B5 promotes the reaction [Diclofenac results in decreased expression of FGG protein] (PMID 25772430)
- lipoxin A4 inhibits the reaction [lipopolysaccharide, E coli O55-B5 results in increased expression of FPR2 mRNA] (PMID 21765620)
- [Diclofenac co-treated with lipopolysaccharide, E coli O55-B5] results in increased expression of GC protein (PMID 25772430)
- [Sulindac co-treated with lipopolysaccharide, E coli O55-B5] affects the expression of GCDH mRNA (PMID 20371263)
- [lipopolysaccharide, E coli O55-B5 co-treated with Diclofenac] results in increased activity of GGT1 protein (PMID 23939143)
- [Sulindac co-treated with lipopolysaccharide, E coli O55-B5] affects the expression of GHR mRNA (PMID 20371263)
- Diclofenac inhibits the reaction [lipopolysaccharide, E coli O55-B5 results in increased expression of GPD1 protein] (PMID 25772430)
- 3-(5-(2,3-dichlorophenyl)-1H-tetrazol-1-yl)methylpyridine inhibits the reaction [lipopolysaccharide, E coli O55-B5 results in increased expression of GPT protein] (PMID 37365769)
- Drugs, Chinese Herbal inhibits the reaction [[lipopolysaccharide, E coli O55-B5 co-treated with BCG Vaccine] results in increased activity of GPT protein] (PMID 19196740)
- Glycyrrhizic Acid inhibits the reaction [[lipopolysaccharide, E coli O55-B5 co-treated with BCG Vaccine] results in increased activity of GPT protein] (PMID 19196740)
- [lipopolysaccharide, E coli O55-B5 co-treated with BCG Vaccine] results in increased activity of GPT protein (PMID 19196740)
- [lipopolysaccharide, E coli O55-B5 co-treated with Diclofenac] results in increased activity of GPT protein (PMID 23939143)
- [lipopolysaccharide, E coli O55-B5 co-treated with Dimethyl Sulfoxide] results in increased expression of GPT protein (PMID 37365769)
- [Sulindac co-treated with lipopolysaccharide, E coli O55-B5] affects the expression of GPX3 mRNA (PMID 20371263)
- [Diclofenac co-treated with lipopolysaccharide, E coli O55-B5] results in increased expression of GSTA5 protein (PMID 25772430)
- [Sulindac co-treated with lipopolysaccharide, E coli O55-B5] affects the expression of GSTM2 mRNA (PMID 20371263)
- GULO gene mutant form promotes the reaction [lipopolysaccharide, E coli O55-B5 results in increased secretion of IL1B protein] (PMID 30606963)
- GULO gene mutant form promotes the reaction [lipopolysaccharide, E coli O55-B5 results in increased secretion of TNF protein] (PMID 30606963)
- GULO gene mutant form results in increased susceptibility to lipopolysaccharide, E coli O55-B5 (PMID 30606963)
- Diclofenac promotes the reaction [lipopolysaccharide, E coli O55-B5 results in increased expression of HMGB1 protein] (PMID 23939143)
- pyrrolidine dithiocarbamic acid inhibits the reaction [lipopolysaccharide, E coli O55-B5 results in increased expression of HMGCS2 mRNA] (PMID 11578593)
- [caryophyllene co-treated with lipopolysaccharide, E coli O55-B5] results in increased expression of HMOX1 protein (PMID 30529211)
- iodopravadoline inhibits the reaction [[caryophyllene co-treated with lipopolysaccharide, E coli O55-B5] results in increased expression of HMOX1 protein] (PMID 30529211)
- [Sulindac co-treated with lipopolysaccharide, E coli O55-B5] affects the expression of HNF4A mRNA (PMID 20371263)
- [Sulindac co-treated with lipopolysaccharide, E coli O55-B5] affects the expression of HSD17B4 mRNA (PMID 20371263)
- Diclofenac inhibits the reaction [lipopolysaccharide, E coli O55-B5 results in increased expression of HSP90AA1 mRNA] (PMID 23939143)
- Diclofenac inhibits the reaction [lipopolysaccharide, E coli O55-B5 results in increased expression of HSPA1A mRNA] (PMID 23939143)
- [Diclofenac co-treated with lipopolysaccharide, E coli O55-B5] results in increased expression of HSPA5 protein (PMID 25772430)
- Diclofenac inhibits the reaction [lipopolysaccharide, E coli O55-B5 results in increased expression of HSPA8 mRNA] (PMID 23939143)
- Diclofenac inhibits the reaction [lipopolysaccharide, E coli O55-B5 results in increased expression of IFNG protein] (PMID 23939143)
- Diclofenac promotes the reaction [lipopolysaccharide, E coli O55-B5 results in increased expression of IFNG mRNA] (PMID 23939143)
- Diclofenac promotes the reaction [lipopolysaccharide, E coli O55-B5 results in increased expression of IFNG protein] (PMID 23939143)
- 1-propyl-8-(4-sulfophenyl)xanthine inhibits the reaction [Simvastatin inhibits the reaction [lipopolysaccharide, E coli O55-B5 results in decreased expression of IL10 protein]] (PMID 33774062)
- astaxanthine inhibits the reaction [lipopolysaccharide, E coli O55-B5 results in increased expression of IL10 protein] (PMID 39873358)
- Diclofenac promotes the reaction [lipopolysaccharide, E coli O55-B5 results in increased expression of IL10 protein] (PMID 23939143)
- Simvastatin inhibits the reaction [lipopolysaccharide, E coli O55-B5 results in decreased expression of IL10 protein] (PMID 33774062)
- [Sulindac co-treated with lipopolysaccharide, E coli O55-B5] affects the expression of IL1A mRNA (PMID 20371263)
- 1-propyl-8-(4-sulfophenyl)xanthine inhibits the reaction [Simvastatin inhibits the reaction [lipopolysaccharide, E coli O55-B5 results in increased expression of IL1B protein]] (PMID 33774062)
- 2-chloro-5-nitrobenzanilide inhibits the reaction [Rosiglitazone inhibits the reaction [lipopolysaccharide, E coli O55-B5 results in increased secretion of IL1B protein]] (PMID 16539667)
- 3-(5-(2,3-dichlorophenyl)-1H-tetrazol-1-yl)methylpyridine inhibits the reaction [lipopolysaccharide, E coli O55-B5 results in increased expression of IL1B protein] (PMID 37365769)
- Ascorbic Acid deficiency promotes the reaction [lipopolysaccharide, E coli O55-B5 results in increased secretion of IL1B protein] (PMID 30606963)
- Ascorbic Acid inhibits the reaction [lipopolysaccharide, E coli O55-B5 results in increased secretion of IL1B protein] (PMID 30606963)
- [astaxanthine co-treated with lipopolysaccharide, E coli O55-B5] results in increased expression of IL1B protein (PMID 39873358)
- astaxanthine inhibits the reaction [lipopolysaccharide, E coli O55-B5 results in increased expression of IL1B protein] (PMID 39873358)
- Diclofenac promotes the reaction [lipopolysaccharide, E coli O55-B5 results in increased expression of IL1B mRNA] (PMID 23939143)
- Diclofenac promotes the reaction [lipopolysaccharide, E coli O55-B5 results in increased expression of IL1B protein] (PMID 23939143)
- [lipopolysaccharide, E coli O55-B5 co-treated with Dimethyl Sulfoxide] results in increased expression of IL1B protein (PMID 37365769)
- lipopolysaccharide, E coli O55-B5 results in increased expression of and results in increased secretion of IL1B protein (PMID 39240701)
- pyrrolidine dithiocarbamic acid inhibits the reaction [lipopolysaccharide, E coli O55-B5 results in increased expression of IL1B mRNA] (PMID 11578593)
- Resveratrol inhibits the reaction [lipopolysaccharide, E coli O55-B5 results in increased expression of IL1B protein] (PMID 15971681)
- Rosiglitazone inhibits the reaction [lipopolysaccharide, E coli O55-B5 results in increased secretion of IL1B protein] (PMID 16539667)
- Simvastatin inhibits the reaction [lipopolysaccharide, E coli O55-B5 results in increased expression of IL1B protein] (PMID 33774062)
- 2-chloro-5-nitrobenzanilide inhibits the reaction [Rosiglitazone inhibits the reaction [lipopolysaccharide, E coli O55-B5 results in increased secretion of IL6 protein]] (PMID 16539667)
- 3-(5-(2,3-dichlorophenyl)-1H-tetrazol-1-yl)methylpyridine inhibits the reaction [lipopolysaccharide, E coli O55-B5 results in increased expression of IL6 protein] (PMID 37365769)
- [astaxanthine co-treated with lipopolysaccharide, E coli O55-B5] results in increased expression of IL6 protein (PMID 39873358)
- Diclofenac promotes the reaction [lipopolysaccharide, E coli O55-B5 results in increased expression of IL6 mRNA] (PMID 23939143)
- Diclofenac promotes the reaction [lipopolysaccharide, E coli O55-B5 results in increased expression of IL6 protein] (PMID 23939143)
- [lipopolysaccharide, E coli O55-B5 co-treated with Dimethyl Sulfoxide] results in increased expression of IL6 protein (PMID 37365769)
- Resveratrol inhibits the reaction [lipopolysaccharide, E coli O55-B5 results in increased expression of IL6 protein] (PMID 15971681)
- Rosiglitazone inhibits the reaction [lipopolysaccharide, E coli O55-B5 results in increased secretion of IL6 protein] (PMID 16539667)
- [Sulindac co-treated with lipopolysaccharide, E coli O55-B5] affects the expression of IL6 mRNA (PMID 20371263)
- Resveratrol inhibits the reaction [lipopolysaccharide, E coli O55-B5 results in increased expression of IRAK1 protein] (PMID 20035708)
- [Sulindac co-treated with lipopolysaccharide, E coli O55-B5] affects the expression of IRAK2 mRNA (PMID 20371263)
- [Diclofenac co-treated with lipopolysaccharide, E coli O55-B5] results in increased expression of KNG1 protein (PMID 25772430)
- lipopolysaccharide, E coli O55-B5 promotes the reaction [Diclofenac results in increased expression of KNG1 protein] (PMID 25772430)
- [Sulindac co-treated with lipopolysaccharide, E coli O55-B5] affects the expression of LBP mRNA (PMID 20371263)
- Diclofenac inhibits the reaction [lipopolysaccharide, E coli O55-B5 results in increased expression of LCN2 protein] (PMID 23939143)
- pyrrolidine dithiocarbamic acid inhibits the reaction [lipopolysaccharide, E coli O55-B5 results in increased expression of LIF mRNA] (PMID 11578593)
- pyrrolidine dithiocarbamic acid inhibits the reaction [lipopolysaccharide, E coli O55-B5 results in increased expression of LIX mRNA] (PMID 11578593)
- [Sulindac co-treated with lipopolysaccharide, E coli O55-B5] affects the expression of MAOB mRNA (PMID 20371263)
- [Sulindac co-treated with lipopolysaccharide, E coli O55-B5] affects the expression of MAP3K8 mRNA (PMID 20371263)
- [Sulindac co-treated with lipopolysaccharide, E coli O55-B5] affects the expression of MAPK1 mRNA (PMID 20371263)
- [Sulindac co-treated with lipopolysaccharide, E coli O55-B5] affects the expression of ME1 mRNA (PMID 20371263)
- [Sulindac co-treated with lipopolysaccharide, E coli O55-B5] affects the expression of MGST2 mRNA (PMID 20371263)
- [Sulindac co-treated with lipopolysaccharide, E coli O55-B5] affects the expression of MGST3 mRNA (PMID 20371263)
- 1-propyl-8-(4-sulfophenyl)xanthine inhibits the reaction [Simvastatin inhibits the reaction [lipopolysaccharide, E coli O55-B5 results in increased activity of MPO protein]] (PMID 33774062)
- 2-chloro-5-nitrobenzanilide inhibits the reaction [Rosiglitazone inhibits the reaction [lipopolysaccharide, E coli O55-B5 results in increased activity of MPO protein]] (PMID 16215386)
- Rosiglitazone inhibits the reaction [lipopolysaccharide, E coli O55-B5 results in increased activity of MPO protein] (PMID 16215386)
- Simvastatin inhibits the reaction [lipopolysaccharide, E coli O55-B5 results in increased activity of MPO protein] (PMID 33774062)
- [caryophyllene co-treated with lipopolysaccharide, E coli O55-B5] affects the localization of NFE2L2 protein (PMID 30529211)
- caryophyllene inhibits the reaction [lipopolysaccharide, E coli O55-B5 results in decreased expression of NFE2L2 protein] (PMID 30529211)
- iodopravadoline inhibits the reaction [[caryophyllene co-treated with lipopolysaccharide, E coli O55-B5] affects the localization of NFE2L2 protein] (PMID 30529211)
- iodopravadoline inhibits the reaction [caryophyllene inhibits the reaction [lipopolysaccharide, E coli O55-B5 results in decreased expression of NFE2L2 protein]] (PMID 30529211)
- [Sulindac co-treated with lipopolysaccharide, E coli O55-B5] affects the expression of NFIB mRNA (PMID 20371263)
- pyrrolidine dithiocarbamic acid inhibits the reaction [lipopolysaccharide, E coli O55-B5 results in increased expression of NFKB1 mRNA] (PMID 11578593)
- leonurine inhibits the reaction [lipopolysaccharide, E coli O55-B5 results in increased phosphorylation of NFKBIA protein] (PMID 31005592)
- lipopolysaccharide, E coli O55-B5 results in decreased expression of and results in decreased phosphorylation of NFKBIA protein (PMID 21461608)
- [Sulindac co-treated with lipopolysaccharide, E coli O55-B5] affects the expression of NFKBIA mRNA (PMID 20371263)
- 2-chloro-5-nitrobenzanilide inhibits the reaction [Rosiglitazone inhibits the reaction [lipopolysaccharide, E coli O55-B5 results in increased expression of NOS2 mRNA]] (PMID 16215386)
- 2-chloro-5-nitrobenzanilide inhibits the reaction [Rosiglitazone inhibits the reaction [lipopolysaccharide, E coli O55-B5 results in increased expression of NOS2 protein]] (PMID 16215386)
- Diclofenac promotes the reaction [lipopolysaccharide, E coli O55-B5 results in increased expression of NOS2 mRNA] (PMID 23939143)
- ferric nitrilotriacetate promotes the reaction [lipopolysaccharide, E coli O55-B5 results in increased expression of NOS2 mRNA] (PMID 11746204)
- Rosiglitazone inhibits the reaction [lipopolysaccharide, E coli O55-B5 results in increased expression of NOS2 mRNA] (PMID 16215386)
- Rosiglitazone inhibits the reaction [lipopolysaccharide, E coli O55-B5 results in increased expression of NOS2 protein] (PMID 16215386)
- leonurine inhibits the reaction [lipopolysaccharide, E coli O55-B5 results in increased expression of NOX4 protein] (PMID 31005592)
- [Diclofenac co-treated with lipopolysaccharide, E coli O55-B5] results in increased expression of ORM1 protein (PMID 25772430)
- 3-(5-(2,3-dichlorophenyl)-1H-tetrazol-1-yl)methylpyridine inhibits the reaction [lipopolysaccharide, E coli O55-B5 results in increased expression of P2RX7 protein] (PMID 37365769)
- astaxanthine inhibits the reaction [lipopolysaccharide, E coli O55-B5 results in increased expression of P2RX7 protein] (PMID 39873358)
- [lipopolysaccharide, E coli O55-B5 co-treated with Dimethyl Sulfoxide] results in increased expression of P2RX7 protein (PMID 37365769)
- [Diclofenac co-treated with lipopolysaccharide, E coli O55-B5] results in increased expression of P4HB protein (PMID 25772430)
- [Sulindac co-treated with lipopolysaccharide, E coli O55-B5] affects the expression of PDGFA mRNA (PMID 20371263)
- [Sulindac co-treated with lipopolysaccharide, E coli O55-B5] affects the expression of PLCG1 mRNA (PMID 20371263)
- caryophyllene inhibits the reaction [lipopolysaccharide, E coli O55-B5 results in decreased expression of PPARG protein] (PMID 30529211)
- iodopravadoline inhibits the reaction [caryophyllene inhibits the reaction [lipopolysaccharide, E coli O55-B5 results in decreased expression of PPARG protein]] (PMID 30529211)
- [Sulindac co-treated with lipopolysaccharide, E coli O55-B5] affects the expression of PRKAA2 mRNA (PMID 20371263)
- [Sulindac co-treated with lipopolysaccharide, E coli O55-B5] affects the expression of PRKACA mRNA (PMID 20371263)
- [Sulindac co-treated with lipopolysaccharide, E coli O55-B5] affects the expression of PRKACB mRNA (PMID 20371263)
- Diclofenac promotes the reaction [lipopolysaccharide, E coli O55-B5 results in increased expression of PTGS2 mRNA] (PMID 23939143)
- [lipoxin A4 co-treated with lipopolysaccharide, E coli O55-B5] results in increased expression of PTGS2 protein (PMID 21765620)
- lipoxin A4 inhibits the reaction [lipopolysaccharide, E coli O55-B5 results in increased expression of PTGS2 protein] (PMID 21765620)
- 3-(5-(2,3-dichlorophenyl)-1H-tetrazol-1-yl)methylpyridine inhibits the reaction [lipopolysaccharide, E coli O55-B5 results in increased expression of RELA protein] (PMID 37365769)
- astaxanthine inhibits the reaction [lipopolysaccharide, E coli O55-B5 results in increased expression of RELA protein] (PMID 39873358)
- leonurine inhibits the reaction [lipopolysaccharide, E coli O55-B5 results in increased phosphorylation of RELA protein] (PMID 31005592)
- [lipopolysaccharide, E coli O55-B5 co-treated with Dimethyl Sulfoxide] results in increased expression of RELA protein (PMID 37365769)
- lipopolysaccharide, E coli O55-B5 results in increased expression of and results in increased phosphorylation of and affects the localization of RELA protein (PMID 21461608)
- [Sulindac co-treated with lipopolysaccharide, E coli O55-B5] affects the expression of RXRA mRNA (PMID 20371263)
- [Diclofenac co-treated with lipopolysaccharide, E coli O55-B5] results in increased expression of SERPINA3N protein (PMID 25772430)
- Diclofenac promotes the reaction [lipopolysaccharide, E coli O55-B5 results in increased expression of SERPINE1 mRNA] (PMID 23939143)
- lipopolysaccharide, E coli O55-B5 promotes the reaction [Rotenone results in increased expression of SLC6A3 protein] (PMID 23567316)
- Rotenone promotes the reaction [lipopolysaccharide, E coli O55-B5 results in increased expression of SLC6A3 protein] (PMID 23567316)
- [Sulindac co-treated with lipopolysaccharide, E coli O55-B5] affects the expression of SLCO1A2 mRNA (PMID 20371263)
- [Diclofenac co-treated with lipopolysaccharide, E coli O55-B5] results in increased expression of SOD2 protein (PMID 25772430)
